Urea degradation in Parasynechococcus marenigrum (strain WH8102)

Class: Nitrogen metabolism

Sub-pathway: CO(2) and NH(3) from urea (urease route)
Step 1 of 1: Urease subunit gamma, gene ureA (SYNW2447), UniProt Q7U3I5, EC 3.5.1.5
  urea + 2 H2O + H(+) = hydrogencarbonate + 2 NH4(+) [RHEA:20557]
  Location: Cytoplasm
  Evidence for the pathway: by sequence model
Step 1 of 1: Urease subunit beta, gene ureB (SYNW2448), UniProt Q7U3I4, EC 3.5.1.5
  urea + 2 H2O + H(+) = hydrogencarbonate + 2 NH4(+) [RHEA:20557]
  Location: Cytoplasm
  Evidence for the pathway: by sequence model
Step 1 of 1: Urease subunit alpha, gene ureC (SYNW2449), UniProt Q7U3I3, EC 3.5.1.5
  urea + 2 H2O + H(+) = hydrogencarbonate + 2 NH4(+) [RHEA:20557]
  Cofactors: Ni cation
  Location: Cytoplasm
  Evidence for the pathway: by sequence model
